Reaction: 5-aminopentanamide amidohydrolase
KEGG reaction R02273

Equation
5-Aminopentanamide + H2O <=> 5-Aminopentanoate + Ammonia

Compounds
  H2O (C00001, H2O)
  Ammonia (C00014, NH3)
  5-Aminopentanoate (C00431, C5H11NO2)
  5-Aminopentanamide (C00990, C5H12N2O)

Substrate-product pairs
  5-Aminopentanoate / 5-Aminopentanamide (RC00010)

Pathways
  Lysine degradation (map00310)
  Metabolic pathways (map01100)
  Microbial metabolism in diverse environments (map01120)

Modules
  Lysine degradation, bacteria, L-lysine => glutarate => succinate/acetyl-CoA (M00957)

Enzymes
  5-aminopentanamidase (EC 3.5.1.30)

Orthologs
  5-aminopentanamidase (davA, K01506)

Cross-references
  RHEA: 15680
